A drug

Properties:
- Formula: C58H66N10O9. (C4H7NO4)2
- Exact mass: 1312.5764
- Mol weight: 1313.41

Efficacy:
- Antisecretory, Somatostatin receptor agonist

Diseases:
- Cushing's disease

Targets:
- SSTR1
- SSTR2
- SSTR3
- SSTR5

Pathways of the targets:
- cAMP signaling pathway (hsa04024)
- Neuroactive ligand-receptor interaction (hsa04080)
- Growth hormone synthesis, secretion and action (hsa04935)
- Gastric acid secretion (hsa04971)

Interactions:
- DDI search

Class:
- Hormonal agent
- DG01588  Somatostatin receptor agonist

This drug is Pasireotide diaspartate.
KEGG drug D10497
Also called: Signifor (TN)

Classification:
- Anatomical Therapeutic Chemical (ATC) classification > H SYSTEMIC HORMONAL PREPARATIONS, EXCL. SEX HORMONES AND INSULINS > H01 PITUITARY AND HYPOTHALAMIC HORMONES AND ANALOGUES > H01C HYPOTHALAMIC HORMONES > H01CB Somatostatin and analogues > H01CB05 Pasireotide
- USP drug classification > Hormonal Agents, Suppressant (Pituitary) > Pasireotide
- Drug groups > Hormonal agent > DG01588  Somatostatin receptor agonist > DG00503  Pasireotide
- Target-based classification of drugs > G Protein-coupled receptors > Rhodopsin family > Somatostatin > SSTR1
- Target-based classification of drugs > G Protein-coupled receptors > Rhodopsin family > Somatostatin > SSTR2
- Target-based classification of drugs > G Protein-coupled receptors > Rhodopsin family > Somatostatin > SSTR3
- Target-based classification of drugs > G Protein-coupled receptors > Rhodopsin family > Somatostatin > SSTR5
- New drug approvals in the USA [br08319.html] > New molecular entities and new therapeutic biological products
- New drug approvals in Europe [br08329.html] > European public assessment reports (EPAR) authorised medicine
- New drug approvals in the USA, Europe and Japan [br08328.html] > Approval dates by FDA, EMA and PMDA

Comment:
- Inhibition of endocrine and exocrine secreation and proliferateion
- ATC code: H01CB05
- Chemical structure group: DG00503
- Product (DG00503): D10497<US> D10566<JP/US>

Cross-references:
- CAS: 820232-50-6
- PubChem: 172232590
